two-component system, OmpR family, alkaline phosphatase synthesis response regulator PhoP
KEGG ortholog K07658
Symbol: phoB1, phoP

Pathways
Two-component system (map02020)

Functional classification
KEGG Orthology (KO) > Brite Hierarchies > Protein families: signaling and cellular processes > Two-component system
Two-component system > OmpR family > PhoR-PhoB (phosphate starvation response)

Genes in model organisms
Bacillus subtilis subsp. subtilis 168: phoP
Synechocystis sp. PCC 6803: slr1037

Cross-references
COG: COG0745
GO: 0000156

References
Bisicchia P et al. Peptidoglycan metabolism is controlled by the WalRK (YycFG) and PhoPR two-component systems in phosphate-limited Bacillus subtilis cells. Mol Microbiol 75:972-89 (2010) doi:10.1111/j.1365-2958.2009.07036.x
Abdel-Fattah WR et al. Bacillus subtilis phosphorylated PhoP: direct activation of the E(sigma)A- and repression of the E(sigma)E-responsive phoB-PS+V promoters during pho response. J Bacteriol 187:5166-78 (2005) PMID:16030210 [Bacillus]
